Polypeptide chain elongation in Mycoplasmoides gallisepticum (strain R(low / passage 15 / clone 2)) (Mycoplasma gallisepticum)

Class: Protein biosynthesis

Member: Elongation factor P, gene efp (MYCGA5110), UniProt Q7NAX4
  Location: Cytoplasm
  Function: Involved in peptide bond synthesis. Stimulates efficient translation and peptide-bond synthesis on native or reconstituted 70S ribosomes in vitro. Probably functions indirectly by altering the affinity of the ribosome for aminoacyl-tRNA, thus increasing their reactivity as acceptors for peptidyl transferase.
  Evidence for the pathway: by sequence model
